ZDB-PUB-200221-2
GO-CAM causal activity model. Organism: Danio rerio.
Gene products: clcn7, lrp2a

Activities:
1. activity of lrp2a [PMID 32061435]
   is causally upstream of or within endocytosis [PMID 32061435]

2. activity of clcn7 [PMID 32061435]
   is causally upstream of or within lysosomal protein catabolic process [PMID 32061435]